The proposed signaling mechanisms involved in HNE-induced TF decryption
The lipid peroxidation product 4-hydroxy-2-nonenal induces tissue factor decryption via ROS generation and the thioredoxin system. Shabbir A. Ansari, et al. Blood Adv. 2017 Nov 28;1(25):2399-2413. PMC5729625, F7

Schematic representation of the proposed signaling mechanisms involved in HNE-induced TF decryption. Oxidative stress causes lipid peroxidation and produces reactive aldehydes, such as HNE. HNE induces ROS generation in mitochondria, and ROS increase PS levels in the outer leaflet. Increased PS levels at the outer leaflet contribute to TF decryption. At present, the mechanism by which ROS increase PS levels is unknown. HNE, in addition to generating ROS, also inactivates the TrxR/Trx system by inhibiting its activity or forming adducts. Inhibition of Trx leads to dissociation of the Trx–ASK-1 complex, leading to ASK-1 activation. ASK-1 activation promotes the activation of MKK3/MKK6 and the upstream activation of p38 MAPK. p38 MAPK activation leads to inhibition of flippase activity and a resultant increase in PS levels at the outer leaflet, which contributes to TF activation. HNE-induced TF decryption can be inhibited using specific inhibitors that target different steps in the HNE-induced signaling pathway.
